Complex: LTBR homodimer
Species: Homo sapiens
Database: CORUM
Description: The viral HCV (hepatitis) core protein can associate with the dimeric or oligomeric form of LT-bR, and this protein-protein interaction has a modulatory effect on the signaling pathway of LT-bR in certain cell types. LTBR (435 aa) is a splice variant/isoform.
Functions: signaling; protein homodimerization activity
Cell line: HepG2 cells; HeLa cells
Purification: two hybrid; far western blotting; pull down
Reference: PMID 9371602

Subunits (1):
- LTBR (lymphotoxin beta receptor): Tumor necrosis factor receptor superfamily member 3; 2 copies
